Suppression of phagosomal maturation

Organism: Homo sapiens
Source: Reactome R-HSA-9637687; GO: symbiont-mediated suppression of host innate immune response (GO:0052170)

Parent pathway: Response of Mtb to phagocytosis
Child pathways:
- Blockage of phagosome acidification
- Inhibition of nitric oxide production
- Prevention of phagosomal-lysosomal fusion

The fate of phagosomes is usually directed by factors in the host phagocyte and involves flooding itself with superoxide, nitric oxide, and protons. Acidification is the prerequisite for later fusion with a lysosome. Mycobacterium tuberculosis (Mtb) releases substances that inhibit all of these processes, effectively arresting the phagosome in the present state and creating a protected niche for Mtb multiplication (Russell 2011, Stutz et al. 2018).
References, PMID: 21349098, 29345343

Members (sub-pathways included) (13): ATP6V1H, CORO1A, HGS, KPNA1, KPNB1, NOS2, RAB5A, RAB7A, RPS27A, UBA52, UBB, UBC, VPS33B
Mycobacterium tuberculosis H37Rv genes: PPE2, Rv1410c, esxG, esxH, lpdC, lprG, ndkA, ptpA, sapM, secA2